Relations of Homo sapiens PRRG2 in Comparative Toxicogenomics Database, through Pathway Commons
This database curates links between chemicals and genes. Its gene-to-gene pairs are inferred by rule, often only because both genes are linked to the same chemical, so the cited papers may not show a direct effect.

PRRG2 is affected by 2,3,7,8-tetrachlorodibenzodioxine [PMID 29704546]; Arsenic [PMID 36861143]; CGP 52608 [PMID 28238834]; CH-223191 [PMID 29704546]; N(alpha)-methyl-L-tryptophan [PMID 31054353]; Resveratrol [PMID 23557933]; benzo[a]pyrene [PMID 27901495]; cisplatin [PMID 27392435]; valproic acid [PMID 29154799].
PRRG2 is in a complex with RORA.